Pathway: polypeptide chain elongation
Organism: Nitrobacter hamburgensis (strain DSM 10229 / NCIMB 13809 / X14)

Class: Protein biosynthesis

Member: Elongation factor P, gene efp (Nham_2302), UniProt Q1QL03
  Location: Cytoplasm
  Function: Involved in peptide bond synthesis. Stimulates efficient translation and peptide-bond synthesis on native or reconstituted 70S ribosomes in vitro. Probably functions indirectly by altering the affinity of the ribosome for aminoacyl-tRNA, thus increasing their reactivity as acceptors for peptidyl transferase.
  Evidence for the pathway: by sequence model
